cAMP-binding protein A (cbpA, PA4704)

Organism: Pseudomonas aeruginosa PAO1
Location: Cytoplasmic
General function: regulation of protein phosphorylation
Specific function: cAMP-dependent protein kinase regulator activity, cAMP binding